OptFlux repository model iAK692: creatinine degradation I
Organism: an organism that the file does not name
1 reaction and 2 genes.

- creatinine + H2O ⇌ creatine in the cytosol. SP0573 (EC 3.5.2.10), encoded by SPLC1_S240290 or SPLC1_S410760.

Genes: SPLC1_S240290, SPLC1_S410760